Curated chemical-gene interactions, Comparative Toxicogenomics Database
Organism: Sus scrofa

The compound results in decreased activity of protein:
- ACHE (PMID 20888357)

Interactions in context:
- N,N'-monomethylenebis(pyridiniumaldoxime) inhibits the reaction [the compound results in decreased activity of ACHE protein] (PMID 20888357)

Compound: cyclohexyl methylphosphonofluoridate (MeSH C053914)
